Organism: Paenibacillus sp. JDR-2
Source: RegPrecise 3
Regulator type: RNA regulatory element
Size: 11 genes in 5 operons
Method: comparative genomics reconstruction; positions are relative to the first gene's start codon

Regulated operons:
Operon COG0791
  Element: ATAAAACAAACTGCC... at -163 (score 67.8)
  COG0791 (Pjdr2_0116): Cell wall-associated hydrolase, COG0791
Operon ktrB-ktrA
  Element: CGAATCGTATCAGCC... at -233 (score 83.2)
  ktrB (Pjdr2_4814): Potassium uptake protein, integral membrane component, KtrB
  ktrA (Pjdr2_4813): Potassium uptake protein, integral membrane component, KtrA
Operon kamA
  Element: TAATTACAATAAGCT... at -323 (score 85.3)
  kamA (Pjdr2_5396): Lysine 2,3-aminomutase (EC 5.4.3.2)
Operon ydaO
  Element: GTTCATATTCGCTGA... at -340 (score 81.4)
  ydaO (Pjdr2_0318): Putative metabolite transporter, COG0531
Operon Pjdr2_5988-Pjdr2_5989-kdpA-kdpB-kdpC-kdpD
  Element: TGTCTTTATCGCTTA... at -306 (score 81.9)
  Pjdr2_5988: Hypothetical protein
  Pjdr2_5989: Hypothetical protein
  kdpA (Pjdr2_5990): Potassium-transporting ATPase A chain (EC 3.6.3.12) (TC 3.A.3.7.1)
  kdpB (Pjdr2_5991): Potassium-transporting ATPase B chain (EC 3.6.3.12) (TC 3.A.3.7.1)
  kdpC (Pjdr2_5992): Potassium-transporting ATPase C chain (EC 3.6.3.12) (TC 3.A.3.7.1)
  kdpD (Pjdr2_5993): Osmosensitive K+ channel histidine kinase KdpD (EC 2.7.3.-)

Regulon: ydaO-yuaA regulon
Biological process: Cell wall metabolism; Osmotic stress response
Regulator family: RF00379
Regulog: ydaO-yuaA - Bacillales
